Drug: Light liquid paraffin (JP19)
KEGG drug D05043
Also called: Mineral oil, light (NF)

[Efficacy]
* Pharmaceutic aid (tablet and capsule lubricant, vehicle)

[Classification]
* Anatomical Therapeutic Chemical (ATC) classification > A ALIMENTARY TRACT AND METABOLISM > A06 DRUGS FOR CONSTIPATION > A06A DRUGS FOR CONSTIPATION > A06AA Softeners, emollients > A06AA01 Liquid paraffin
* Drugs listed in the Japanese Pharmacopoeia > Chemicals

[Comment]
* ATC code: A06AA01
* Chemical structure group: DG00067
* Product (DG00067): D05042<JP>

[Cross-references]
* PubChem: 47206770
